MNXR176781: RXN-3585.c

Reaction: malonyl-CoA (MNXM1106093) + daidzein 7-O-beta-D-glucoside (MNXM1108151) + ATP (MNXM3) + H2O (WATER) = diphosphate (MNXM11) + CoA (MNXM727276) + AMP (MNXM728294) + malonyldaidzin (MNXM7507)
Mass and charge balanced.
EC numbers: 2.3.1.115 (isoflavone-7-O-beta-glucoside 6''-O-malonyltransferase)

The same reaction in each source database:
- ModelSEED rxn23864 (RXN-3585.c): H2O + ATP + Malonyl-CoA + Daidzin = CoA + PPi + AMP + 2 H+ + Malonyldaidzin
